Reaction: octadecanoyl-CoA (MNXM1104352) + Alpha hs 16 0 (MNXM146361) = Pa hs 16 0 18 0 (MNXM147250) + CoA (MNXM727276)
Not balanced or not checked.

The same reaction in each source database:
- BiGG: Coenzyme A + Pa hs 16 0 18 0[c] = Stearoyl-CoA (n-C18:0CoA) + Alpha hs 16 0[c]

Names: AGPAT1 16 0 18 0

Source identifiers: BiGG AGPAT1_16_0_18_0
MetaNetX MNXR95582
